18852261-Epm2a
Organism: Mus musculus
Type: Gene Ontology causal activity model

Activities:
1. alpha-1,4-glucan glucosyltransferase (UDP-glucose donor) activity, enabled by Epm2a [qualitative western immunoblotting: PMID 18852261]
   part of: glycogen metabolic process [PMID 18852261]

2. alpha-1,4-glucan glucosyltransferase (UDP-glucose donor) activity, enabled by Epm2a [qualitative western immunoblotting: PMID 18852261]
   part of: carbohydrate phosphorylation [PMID 18852261]

3. glycogen binding, enabled by Ppp1r3c [qualitative western immunoblotting: PMID 18852261]
   brain skeletal muscle

Gene products: Epm2a, Ppp1r3c